MIR2117 (Homo sapiens): relations recorded in Comparative Toxicogenomics Database

MIR2117 is affected by benzo[a]pyrene [PMID 27901495].